ITGAV+ITGB6
Organism: Homo sapiens
Identifier: complex of P06756_P18564

Regulation collected from pathway and interaction resources:
- FN1 (Fibronectin) activates ITGAV+ITGB6 [Baccin2019, CellChatDB, HPMR, ICELLNET, SIGNOR; PMID 16988024, 1532572, 33731188, 8120056]
- SPP1 (Osteopontin) acts on ITGAV+ITGB6 [CellChatDB, HPMR; PMID 21907263, 10835423, 28250242]
- DOK1 (Docking protein 1) inhibits ITGAV+ITGB6 [SIGNOR; PMID 19118207]
- ITGB1BP1 (Integrin beta-1-binding protein 1) inhibits ITGAV+ITGB6 [SIGNOR; PMID 19118207]
- TGFB1 (Transforming growth factor beta-1 proprotein) acts on ITGAV+ITGB6 [Baccin2019, CellPhoneDB; PMID 16258727]
- TLN1 (Talin-1) activates ITGAV+ITGB6 [SIGNOR; PMID 19118207]
- TNC (Tenascin) acts on ITGAV+ITGB6 [Baccin2019, CellChatDB, CellPhoneDB; PMID 23958855]
- Signalling regulators without a cited paper, each acts on ITGAV+ITGB6: DSPP, TNN, TNR, TNXB [CellChatDB]

Intercellular roles and location: adhesion, cell surface, cell surface ligand, extracellular, intracellular, matrix adhesion, plasma membrane, plasma membrane transmembrane, receptor, transmembrane